Organism: Homo sapiens

Complexes listed under this subunit:
[this subunit] x4 [PDB; PDB:3kxo, PDB:5ais, PDB:7jr8, PDB:2vd1, PDB:2cvd, PDB:1iyi, PDB:4ee0, PDB:3vi5]

Subunit: HPGDS